MNXR137261: Growth

Reaction: BIOMASS [side 1] = BIOMASS [side 2]
Mass and charge balanced. Transport between compartments.
Compounds:
- BIOMASS (BIOMASS; mnx:BIOMASS)

The same reaction in each source database:
- ModelSEED rxn12985 (Growth; GROWTH): Biomass [inside] = Biomass [outside]
